Organism: Sus scrofa (Pig)

Sub-pathway: acetate from ethanol
Step 2 of 2: Aldehyde dehydrogenase, mitochondrial, gene ALDH2, UniProt Q2XQV4, EC 1.2.1.19, 1.2.1.24, 1.2.1.3, 1.2.1.36, 1.2.1.46, 1.7.1.-
  an aldehyde + NAD(+) + H2O => a carboxylate + NADH + 2 H(+) [RHEA:16185]
  acetaldehyde + NAD(+) + H2O => acetate + NADH + 2 H(+) [RHEA:25294]
  3,4-dihydroxyphenylacetaldehyde + NAD(+) + H2O => 3,4-dihydroxyphenylacetate + NADH + 2 H(+) [RHEA:69080]
  4-aminobutanal + NAD(+) + H2O => 4-aminobutanoate + NADH + 2 H(+) [RHEA:19105]
  formaldehyde + NAD(+) + H2O => formate + NADH + 2 H(+) [RHEA:16425]
  acrolein + NAD(+) + H2O => acrylate + NADH + 2 H(+) [RHEA:69084]
  (E)-4-hydroxynon-2-enal + NAD(+) + H2O => (E)-4-hydroxynon-2-enoate + NADH + 2 H(+) [RHEA:67248]
  all-trans-retinal + NAD(+) + H2O => all-trans-retinoate + NADH + 2 H(+) [RHEA:42080]
  succinate semialdehyde + NAD(+) + H2O => succinate + NADH + 2 H(+) [RHEA:13217]
  propanal + NAD(+) + H2O => propanoate + NADH + 2 H(+) [RHEA:67256]
  malonaldehyde + NAD(+) + H2O => 3-oxopropanoate + NADH + 2 H(+) [RHEA:67252]
  (2E)-but-2-enal + NAD(+) + H2O => (2E)-2-butenoate + NADH + 2 H(+) [RHEA:87183]
  nitroglycerin + NADH => 1,2-dinitroglycerol + nitrite + NAD(+) [RHEA:80159]
  nitroglycerin + NADH => 1,3-dinitroglycerol + nitrite + NAD(+) [RHEA:80155]
  Location: Mitochondrion
  Function: Mitochondrial aldehyde dehydrogenase with broad substrate specificity which participates in the detoxification of ethanol-derived acetaldehyde and endogenous aldehydes, including those arising from lipid peroxidation. The reaction mechanism involves a nucleophilic attack on the aldehyde substrate, resulting in formation of a thiohemiacetal intermediate. Subsequent hydride transfer to NAD+, yields a thioester intermediate which is hydrolyzed to the carboxylic acid product through activation of a water molecule by the catalytic glutamate. In vivo, ALDH2 is required for the clearance of formaldehyde, a cytotoxic and carcinogenic endogenous metabolite that induces DNA damage. It also catalyzes the oxidation of 3,4-dihydroxyphenylacetaldehyde (DOPAL), a reactive intermediate of dopamine catabolism, to 3,4-dihydroxyphenylacetate (DOPAC) (By similarity). ALDH2 may also catalyze the oxidation of 4-aminobutanal (gamma-aminobutyraldehyde) to 4-aminobutanoate (GABA), representing an alternative route for GABA biosynthesis from polyamine catabolism (By similarity). In vitro, ALDH2 catalyzes the oxidation of acrolein, malondialdehyde, and 4-hydroxynonenal (4-HNE). It also exhibits esterase activity that is enhanced by NAD+ but does not require it, although the physiological relevance of this activity remains unclear (By similarity).
  Function: Also denitrates nitroglycerin, generating nitric oxide (NO) by a mechanism that remains incompletely understood.
  Evidence for the pathway: by similarity

Pathway: ethanol degradation (alcohol metabolism) in Sus scrofa (Pig).
